# putative transcriptional regulator
KEGG ortholog K07726

Functional classification
* KEGG Orthology (KO) > Brite Hierarchies > Protein families: genetic information processing > Transcription factors
* Transcription factors > Prokaryotic type > Helix-turn-helix > Other families

Genes in model organisms
* Escherichia coli K-12 MG1655: yiaG

Cross-references
* COG: COG2944
